miR-300 mediates the SP1/MMP9 pathway in BCa
MIR-300 in the imprinted DLK1-DIO3 domain suppresses the migration of bladder cancer by regulating the SP1/MMP9 pathway. Huaqing Yan, et al. Cell Cycle. 2018;17(24):2790-2801. PMC6343712, F6

miR-300 mediates the SP1/MMP9 pathway in BCa. The mechanism sketch represents the inhibited mobility of BCa cells via the miR-300/SP1/MMP9 pathway and the dysregulation of miR-300 by DNA methylation.

Possible Homo sapiens genes, matched automatically to the figure's text: DLK1, DIO3, MMP9, MIR300, SP1
